Paper: PMC4591190
Pathway figure: New biology of diabetes
